Candidate Homo sapiens genes, from OCR of the figure and alias matching: TLR2, TLR1, TLR4, MYD88, IRF3, CD4

Caption: TLR1/2 and Dectin-1 mediate PSA-induced PI3K activation, which leads to CREB-dependent transcription of anti-inflammatory genes in dendritic cells. This signaling pathway might drive dendritic cells to differentiate T cells into IL-10-producing cells. The LOS portion of PSA can bind to TLR4 and activate the MyD88-dependent NF-kB signaling pathway and the TRIF-dependent IRF3 signaling pathway, leading to the transcription of proinflammatory cytokines (e.g., IFN-β).
Paper: Microbiota-dependent regulation of costimulatory and coinhibitory pathways via innate immune sensors and implications for immunotherapy. Joon Seok Park, et al. Exp Mol Med. 2023 Sep;55(9):NA. PMC10545783, F1
Pathway figure: Bacterial PSAs transduce signals through innate receptors to modulate immune responses
